Reaction: [Reduced NADPH---hemoprotein reductase] + O2 + 25-hydroxycholesterol = [Oxidized NADPH---hemoprotein reductase] + 7alpha,25-dihydroxycholesterol + H2O
Not balanced or not checked.
Compounds:
- [Reduced NADPH---hemoprotein reductase] (MNXM728239; keggC:C03024)
- O2 (MNXM735438; chebi:15379), O2, charge 0, SMILES O=O
- 25-hydroxycholesterol (MNXM740834; chebi:42977), C27H46O2, charge 0, SMILES C[C@H](CCCC(C)(C)O)[C@H]1CC[C@H]2[C@@H]3CC=C4C[C@@H](O)CC[C@]4(C)[C@H]3CC[C@]12C
- [Oxidized NADPH---hemoprotein reductase] (MNXM729103; keggC:C03161)
- 7alpha,25-dihydroxycholesterol (MNXM730753; chebi:37623), C27H46O3, charge 0, SMILES C[C@H](CCCC(C)(C)O)[C@H]1CC[C@H]2[C@@H]3[C@H](O)C=C4C[C@@H](O)CC[C@]4(C)[C@H]3CC[C@]12C
- H2O (WATER; mnx:WATER), H2O, charge 0, SMILES [H]O[H]

The same reaction in each source database:
- KEGG: 25-Hydroxycholesterol + [Reduced NADPH---hemoprotein reductase] + Oxygen <=> Cholest-5-ene-3beta,7alpha,25-triol + [Oxidized NADPH---hemoprotein reductase] + H2O

Names: cholest-5-ene-3beta,25-diol,[NADPH---hemoprotein reductase]:oxygen oxidoreductase (7alpha-hydroxylating); 25/26-hydroxycholesterol 7alpha-hydroxylase
EC numbers: 1.14.14.29 (25/26-hydroxycholesterol 7alpha-hydroxylase)
Source identifiers: KEGG R07209
MetaNetX MNXR110897
